HTLV-1 Tax Stimulates Ubiquitin E3 Ligase, Ring Finger Protein 8, to Assemble Lysine 63-Linked Polyubiquitin Chains for TAK1 and IKK Activation
HTLV-1 Tax Stimulates Ubiquitin E3 Ligase, Ring Finger Protein 8, to Assemble Lysine 63-Linked Polyubiquitin Chains for TAK1 and IKK Activation. Yik-Khuan Ho, et al. PLoS Pathog. 2015 Aug;11(8):e1005102. PMC4540474, F6

Tax interacts with and stimulates RNF8 and Ubc13:Uev1A/2 to assemble free K63-pUb chains, which serve as platforms for TAK1 and IKK to convene and activate the canonical NF-κB and other signaling pathways.

Automatic matches of the figure's words to Homo sapiens gene names (unchecked): RNF8, TAB2, TAB3, TAB1
